Organism: Arabidopsis thaliana
Source: GreenCells
Tissue: shoot apex

Published markers (5):
- STOMAGEN (stomagen): STOMAGEN; https://doi.org/10.1016/j.devcel.2021.02.021
- PnsL1 (PsbP-like protein 2): PNSL1; https://doi.org/10.1016/j.devcel.2021.02.021
- GER3 (germin 3): GER3; https://doi.org/10.1016/j.devcel.2021.02.021
- RBCS2B (Ribulose bisphosphate carboxylase (small chain) family protein): RBCS2B; https://doi.org/10.1016/j.devcel.2021.02.021
- ESM1 (GDSL-like lipase/acylhydrolase superfamily protein): ESM1; https://doi.org/10.1016/j.devcel.2021.02.021

Cell type: Mesophyll cells, shoot apex
